Pathway: VEGF signaling pathway
KEGG reference pathway map04370
Class: Environmental Information Processing > Signal transduction

There is now much evidence that VEGFR-2 is the major mediator of VEGF-driven responses in endothelial cells and it is considered to be a crucial signal transducer in both physiologic and pathologic angiogenesis. The binding of VEGF to VEGFR-2 leads to a cascade of different signaling pathways, resulting in the up-regulation of genes involved in mediating the proliferation and migration of endothelial cells and promoting their survival and vascular permeability. For example, the binding of VEGF to VEGFR-2 leads to dimerization of the receptor, followed by intracellular activation of the PLCgamma;PKC-Raf kinase-MEK-mitogen-activated protein kinase (MAPK) pathway and subsequent initiation of DNA synthesis and cell growth, whereas activation of the phosphatidylinositol 3' -kinase (PI3K)-Akt pathway leads to increased endothelial-cell survival. Activation of PI3K, FAK, and p38 MAPK is implicated in cell migration signaling.

Interactions and regulation:
* Key: -> activation, -| inhibition, => induced expression, =| repressed expression, --- binding, -+- dissociation, ..> indirect effect, -/- lost interaction, ... state change.
* VEGFA -> KDR
* KDR -> SH2D2A; PLCG1/PLCG2; SHC2; PTK2; PXN; CDC42; PIK3CA_B_D/PIK3R1_2_3; SRC
* PLCG1/PLCG2 -> PPP3C/PPP3R; PLA2G4; NOS3 via Calcium cation
* PLCG1/PLCG2 -> PRKCA/PRKCB/PRKCG via Diacylglycerol
* PLCG1/PLCG2 --- SH2D2A
* PRKCA/PRKCB/PRKCG -> RAF1
* PRKCA/PRKCB/PRKCG -> SPHK (phosphorylation)
* SPHK ..> HRAS/KRAS/NRAS
* HRAS/KRAS/NRAS -> RAF1
* RAF1 -> MAP2K1/MAP2K2 (phosphorylation)
* MAP2K1/MAP2K2 -> ERK (phosphorylation)
* ERK -> PLA2G4
* PPP3C/PPP3R -> NFATC2 (dephosphorylation)
* NFATC2 => PTGS2
* SRC -> PIK3CA_B_D/PIK3R1_2_3
* PIK3CA_B_D/PIK3R1_2_3 -> RAC1/RAC2/RAC3; AKT via Phosphatidylinositol-3,4,5-trisphosphate
* AKT -> NOS3 (phosphorylation)
* AKT -| CASP9; BAD (phosphorylation)
* CDC42 -> P38
* P38 -> MAPKAPK2/MAPKAPK3 (phosphorylation)
* MAPKAPK2/MAPKAPK3 -> HSPB1 (phosphorylation)

Orthologs on the map:
* phosphatidylinositol-4,5-bisphosphate 3-kinase catalytic subunit alpha/beta/delta (PIK3CA_B_D, K00922) [EC 2.7.1.153]: human PIK3CA, PIK3CB, PIK3CD, PIK3CG
* phosphatidylinositol phospholipase C, gamma-1 (PLCG1, K01116) [EC 3.1.4.11]: human PLCG1
* Bcl-2-antagonist of cell death (BAD, K02158): human BAD
* phosphoinositide-3-kinase regulatory subunit alpha/beta/delta (PIK3R1_2_3, K02649): human P3R3URF-PIK3R3, PIK3R5, PIK3R1, PIK3R2, PIK3R3
* classical protein kinase C alpha type (PRKCA, K02677) [EC 2.7.11.13]: human PRKCA, PRKCB, PRKCG; budding yeast PKC1
* GTPase HRas (HRAS, K02833): human HRAS
* serine/threonine-protein phosphatase 2B catalytic subunit (PPP3C, CNA, K04348) [EC 3.1.3.16]: human PPP3CA, PPP3CB, PPP3CC; budding yeast CNA1, CMP2
* RAF proto-oncogene serine/threonine-protein kinase (RAF1, K04366) [EC 2.7.11.1]: human RAF1
* mitogen-activated protein kinase kinase 1 (MAP2K1, MEK1, K04368) [EC 2.7.12.2]: human MAP2K1
* mitogen-activated protein kinase kinase 2 (MAP2K2, MEK2, K04369) [EC 2.7.12.2]: human MAP2K2
* mitogen-activated protein kinase 1/3 (ERK, MAPK1_3, K04371) [EC 2.7.11.24]: human MAPK1, MAPK3; budding yeast FUS3, KSS1
* Ras-related C3 botulinum toxin substrate 1 (RAC1, K04392): human RAC1
* cell division control protein 42 (CDC42, K04393): human CDC42; budding yeast CDC42
* caspase 9 (CASP9, K04399) [EC 3.4.22.62]: human CASP9
* p38 MAP kinase (P38, K04441) [EC 2.7.11.24]: human MAPK14, MAPK11, MAPK13, MAPK12; budding yeast HOG1
* mitogen-activated protein kinase-activated protein kinase 2 (MAPKAPK2, K04443) [EC 2.7.11.1]: human MAPKAPK2
* mitogen-activated protein kinase-activated protein kinase 3 (MAPKAPK3, K04444) [EC 2.7.11.1]: human MAPKAPK3
* heat shock protein beta-1 (HSPB1, K04455): human HSPB1
* RAC serine/threonine-protein kinase (AKT, K04456) [EC 2.7.11.1]: human AKT3, AKT1, AKT2
* sphingosine kinase (SPHK, K04718) [EC 2.7.1.91]: human SPHK2, SPHK1; budding yeast LCB5, LCB4
* kinase insert domain protein receptor (KDR, VEGFR2, K05098) [EC 2.7.10.1]: human KDR
* vascular endothelial growth factor A (VEGFA, K05448): human VEGFA
* tyrosine-protein kinase Src (SRC, K05704) [EC 2.7.10.2]: human SRC
* focal adhesion kinase 1 (PTK2, FAK, K05725) [EC 2.7.10.2]: human PTK2
* paxillin (PXN, K05760): human PXN
* phosphatidylinositol phospholipase C, gamma-2 (PLCG2, K05859) [EC 3.1.4.11]: human PLCG2
* serine/threonine-protein phosphatase 2B regulatory subunit (PPP3R, CNB, K06268): human CHP1, PPP3R1, PPP3R2, CHP2; budding yeast CNB1
* GTPase KRas (KRAS, KRAS2, K07827): human KRAS; budding yeast RAS2, RAS1
* GTPase NRas (NRAS, K07828): human NRAS
* Ras-related C3 botulinum toxin substrate 2 (RAC2, K07860): human RAC2
* Ras-related C3 botulinum toxin substrate 3 (RAC3, K07861): human RAC3
* SH2 domain-containing protein 2A (SH2D2A, VRAP, K08273): human SH2D2A
* prostaglandin-endoperoxide synthase 2 (PTGS2, COX2, K11987) [EC 1.14.99.1]: human PTGS2
* nitric-oxide synthase, endothelial (NOS3, K13242) [EC 1.14.13.39]: human NOS3
* cytosolic phospholipase A2 (PLA2G4, CPLA2, K16342) [EC 3.1.1.4]: human PLA2G4B, PLA2G4E, PLA2G4F, PLA2G4D, PLA2G4A, PLA2G4C, JMJD7-PLA2G4B
* nuclear factor of activated T-cells, cytoplasmic 2 (NFATC2, NFAT1, K17332): human NFATC2
* SHC-transforming protein 2 (SHC2, K17447): human SHC2
* classical protein kinase C beta type (PRKCB, K19662) [EC 2.7.11.13]: human PRKCB
* classical protein kinase C gamma type (PRKCG, K19663) [EC 2.7.11.13]: human PRKCG

Compounds:
* Calcium cation (C00076)
* Diacylglycerol (C00165)
* Nitric oxide (C00533)
* D-myo-Inositol 1,4,5-trisphosphate (C01245)
* Prostaglandin I2 (C01312)
* Phosphatidylinositol-3,4,5-trisphosphate (C05981)

Related pathways:
* Arachidonic acid metabolism (map00590)
* MAPK signaling pathway (map04010)
* Calcium signaling pathway (map04020)
* PI3K-Akt signaling pathway (map04151)
* Focal adhesion (map04510)

Cross-references:
* GO: 0048010

References:
* Cross MJ et al. VEGF-receptor signal transduction. Trends Biochem Sci 28:488-94 (2003) doi:10.1016/S0968-0004(03)00193-2
* Matsumoto T and Claesson-Welsh L. VEGF receptor signal transduction. Sci STKE 2001:RE21 (2001) doi:10.1126/stke.2001.112.re21
* Hoeben A et al. Vascular endothelial growth factor and angiogenesis. Pharmacol Rev 56:549-80 (2004) doi:10.1124/pr.56.4.3
* Takahashi H and Shibuya M. The vascular endothelial growth factor (VEGF)/VEGF receptor system and its role under physiological and pathological conditions. Clin Sci (Lond) 109:227-41 (2005) doi:10.1042/CS20040370
* Zachary I. VEGF signalling: integration and multi-tasking in endothelial cell biology. Biochem Soc Trans 31:1171-7 (2003) doi:10.1042/bst0311171
* Munoz-Chapuli R et al. Angiogenesis and signal transduction in endothelial cells. Cell Mol Life Sci 61:2224-43 (2004) doi:10.1007/s00018-004-4070-7
* Lamalice L et al. Phosphorylation of tyrosine 1214 on VEGFR2 is required for VEGF-induced activation of Cdc42 upstream of SAPK2/p38. Oncogene 23:434-45 (2004) doi:10.1038/sj.onc.1207034
* Shu X et al. Sphingosine kinase mediates vascular endothelial growth factor-induced activation of ras and mitogen-activated protein kinases. Mol Cell Biol 22:7758-68 (2002) doi:10.1128/MCB.22.22.7758-7768.2002
* PubMed ids linked to this entry: 11741095, 12391145, 13678960, 14641020, 14724572, 15338053, 15602010, 16104843
